GeneGo “Cell Adhesion_ECM remodeling” pathway map
Exome sequencing identifies MXRA5 as a novel cancer gene frequently mutated in non–small cell lung carcinoma from Chinese patients. Donghai Xiong, et al. Carcinogenesis. 2012 Sep;33(9):1797-1805. PMC3514907, F3

The GeneGo “Cell Adhesion_ECM remodeling” pathway map. The legend for the symbols of this figure is standard for GeneGo pathway maps and is available at http://www.GeneGo.com. Note that additionally, the golden hexagons with the letter G indicate network objects (e.g. proteins) associated with the genes that are mutated in our samples.

Possible Homo sapiens genes, matched automatically to the figure's text: TIMP1, TIMP2, TIMP3, MMP1, PLAT, PLG, MMP7, SERPINE2, PLAU, EGF, IGF2, LAMA4, IGF1, MMP15, MMP16, PLAUR, CD44, EGFR
